L-tryptophan degradation III (eukaryotic)

Organisms with evidence: Homo sapiens, Mus musculus, Rattus norvegicus, Saccharomyces cerevisiae
Source: MetaCyc
The source copy stores no step order; order and directions below are inferred from shared metabolites.

Reaction steps:
1. L-tryptophan + oxygen => N-Formyl-L-kynurenine (EC 1.13.11.11, 1.13.11.52; RXN-8665)
   enzyme: L-tryptophan 2,3-dioxygenase [Homo sapiens], encoded by IDO1 (P14902); cofactors: heme b
   enzyme: tryptophan 2,3-dioxygenase [Homo sapiens], encoded by TDO2 (P48775); cofactors: heme b
   enzyme: tryptophan 2,3-dioxygenase [Saccharomyces cerevisiae], encoded by BNA2 (YJR078W)
   enzyme: tryptophan 2,3-dioxygenase [Streptomyces anulatus], encoded by acmG (D6R243)
   enzyme: tryptophan 2,3-dioxygenase [Cupriavidus metallidurans], encoded by kynA; located in cytosol
2. N-Formyl-L-kynurenine + H2O => L-kynurenine + formate + H+ (EC 3.5.1.9; ARYLFORMAMIDASE-RXN)
   enzyme: kynurenine formamidase, gene not recorded (protein kynurenine formamidase I); inhibited by dithionite, sulfite, Ag+, arsenate, fluoride, Zn2+, Cu2+, Hg2+
   enzyme: kynurenine formamidase [Mus musculus], encoded by Afmid (Q8K4H1)
   enzyme: kynurenine formamidase, gene not recorded (protein kynurenine formamidase II); inhibited by sulfite, Cu2+, Zn2+, Hg2+, Ag+, fluoride, dithionite, arsenate
   enzyme: kynurenine formamidase [Streptomyces anulatus], encoded by acmF (D6R242)
   enzyme: arylformamidase [Saccharomyces cerevisiae], encoded by BNA3 (YJL060W)
   enzyme: kynurenine formamidase, gene not recorded; inhibited by EDTA
   enzyme: arylformamidase [Cupriavidus metallidurans], encoded by kynB; located in cytosol
3. L-kynurenine + oxygen + NADPH + H+ => 3-hydroxy-L-kynurenine + H2O + NADP+ (EC 1.14.13.9; KYNURENINE-3-MONOOXYGENASE-RXN)
   enzyme: kynurenine 3-monooxygenase [Streptosporangium sibiricum], encoded by sibC (C0LTL7)
   enzyme: kynurenine 3-monooxygenase [Saccharomyces cerevisiae], encoded by BNA4 (YBL098W); located in mitochondrial outer membrane
   enzyme: kynurenine 3-monooxygenase [Homo sapiens], encoded by KMO (O15229); cofactors: FAD; inhibited by (3-nitrobenzoyl)alanine, chloride, pyridoxal 5'-phosphate (noncompetitive); located in mitochondrial outer membrane
4. 3-hydroxy-L-kynurenine + H2O => H+ + 3-hydroxyanthranilate + L-alanine (EC 3.7.1.3; 3-HYDROXY-KYNURENINASE-RXN)
   enzyme: 3-hydroxy-L-kynurenine hydrolase [Rattus norvegicus], encoded by Kynu (P70712); cofactors: pyridoxal 5'-phosphate
   enzyme: kynureninase [Homo sapiens], encoded by KYNU (Q16719)
   enzyme: kynureninase [Saccharomyces cerevisiae], encoded by BNA5 (YLR231C)
5. 3-hydroxyanthranilate + oxygen => 2-amino-3-carboxymuconate-6-semialdehyde (EC 1.13.11.6; 1.13.11.6-RXN)
   enzyme: 3-hydroxyanthranilate 3,4-dioxygenase, gene not recorded (protein 3-hydroxyanthranilate 3,4-dioxygenase subunit); cofactors: an iron-sulfur cluster
   enzyme: 3-hydroxyanthranilate 3,4-dioxygenase [Geobacillus thermodenitrificans], encoded by nbaC (A4IT48)
   enzyme: 3-hydroxyanthranilate 3,4-dioxygenase [Pseudomonas fluorescens], encoded by nbaC (Q83V26); activated by Fe2+ (allosteric); inhibited by Cd2+, Zn2+, Cu2+
   enzyme: 3-hydroxyanthranilate 3,4-dioxygenase [Saccharomyces cerevisiae], encoded by BNA1 (YJR025C)
   enzyme: 3-hydroxyanthranilate 3,4-dioxygenase [Homo sapiens], encoded by HAAO (P46952); cofactors: Fe2+; inhibited by Cd2+, Zn2+, 3-hydroxybenzoate; located in cytosol
6. 2-amino-3-carboxymuconate-6-semialdehyde + H+ => (2Z,4E)-2-amino-6-oxohexa-2,4-dienoate + CO2 (EC 4.1.1.45; AMINO-CARBOXYMUCONATE-SEMIALDEHYDE-RXN)
   enzyme: 2-amino-3-carboxymuconate 6-semialdehyde decarboxylase [Pseudomonas fluorescens], encoded by nbaD (Q83V25)
   enzyme: 2-amino 3-carboxymuconate 6-semialdehyde decarboxylase [Homo sapiens], encoded by ACMSD (Q8TDX5); activated by Fe2+, Co2+; inhibited by kynurenate, Cr3+, Cd2+, Zn2+, picolinate, quinolinate, Fe3+
   enzyme: 2-amino-3-carboxymuconate-6-semialdehyde decarboxylase [Geobacillus thermodenitrificans], encoded by nbaD (A4IT47)
7. (2Z,4E)-2-amino-6-oxohexa-2,4-dienoate + NAD+ + H2O => (2Z,4E)-2-aminomuconate + NADH + 2 H+ (EC 1.2.1.32; 1.2.1.32-RXN)
   enzyme: 2-aminomuconic 6-semialdehyde dehydrogenase [Pseudomonas sp. AP3], encoded by amnC (Q9KWS5); inhibited by p-chloromercuribenzoate, Hg2+, Ag+
   enzyme: 2-aminomuconate semialdehyde dehydrogenase, gene not recorded
   enzyme: 2-aminomucoate semialdehyde dehydrogenase [Pseudomonas oleovorans], encoded by amnC (O68391)
   enzyme: 2-aminomuconate semialdehyde dehydrogenase [Comamonas testosteroni], encoded by cnbD (Q38M39)
   enzyme: 2-aminomuconate 6-semialdehyde dehydrogenase [Pseudomonas fluorescens], encoded by nbaE (Q83V33)
   enzyme: 2-aminomuconate-semialdehyde dehydrogenase, gene not recorded; inhibited by p-chloromercuribenzoate, Co2+, Hg2+, Cu2+, Ni2+
   enzyme: 2-aminomuconate 6-semialdehyde dehydrogenase [Homo sapiens], encoded by ALDH8A1 (Q9H2A2); located in cytoplasm
8. H2O + (2Z,4E)-2-aminomuconate => (3E)-2-oxohex-3-enedioate + ammonium (EC 3.5.99.5; 3.5.99.5-RXN)
   enzyme: 2-aminomuconate deaminase [Pseudomonas fluorescens], encoded by nbaF (Q83V27)
   enzyme: 2-aminomuconate deaminase [Pseudomonas sp. AP3], encoded by amnD (Q9KWS2); inhibited by Pb2+, Cu2+, Hg2+
   enzyme: 2-aminomuconate deaminase [Pseudomonas oleovorans], encoded by P81593
   enzyme: 2-aminomuconate deaminase, gene not recorded (protein 2-aminomuconate deaminase subunit)
9. (3E)-2-oxohex-3-enedioate + NADH + H+ => 2-oxoadipate + NAD+ (EC 1.1.1.-; 2-AMINOMUCONATE-REDUCTASE-RXN)
   no enzyme is linked to this step in the database
10. 2-oxoadipate + NAD+ + coenzyme A => CO2 + NADH + glutaryl-CoA (EC 1.2.1.105; 2-KETO-ADIPATE-DEHYDROG-RXN)
   enzyme: 2-oxoadipate dehydrogenase [Homo sapiens], encoded by DHTKD1 (Q96HY7)
11. glutaryl-CoA + an oxidized electron-transfer flavoprotein + H+ <=> (E)-glutaconyl-CoA + a reduced electron-transfer flavoprotein (GLUTARYL-COA-DEHYDROG-RXN)
   enzyme: glutaryl-CoA dehydrogenase, encoded by gcdH
   enzyme: glutaryl-CoA dehydrogenase [Pseudomonas putida], encoded by gcdH (Q88RH2); located in cytosol
12. (E)-glutaconyl-CoA + H+ => CO2 + crotonyl-CoA (EC 4.1.1.70; GLUTACONYL-COA-DECARBOXYLASE-RXN)
   enzyme: glutaryl-CoA dehydrogenase, encoded by gcdH
   enzyme: glutaryl-CoA dehydrogenase [Pseudomonas putida], encoded by gcdH (Q88RH2); located in cytosol
13. H2O + crotonyl-CoA <=> (S)-3-hydroxybutanoyl-CoA (EC 4.2.1.150; RXN-11667)
   enzyme: (S)-3-hydroxybutanoyl-CoA hydro-lyase (crotonoyl-CoA-forming), gene not recorded (protein enoyl-CoA hydratase subunit)
   enzyme: crotonase [Clostridium kluyveri], encoded by crt1 (A5N5C7)
   enzyme: crotonyl-CoA hydratase [Metallosphaera sedula], encoded by Msed_0399 (A4YDS4)
   enzyme: (S)-3-hydroxybutanoyl-CoA hydratase, gene not recorded (protein enoyl-CoA hydratase)
   enzyme: 3-hydroxybutyryl-CoA dehydratase [Clostridium acetobutylicum], encoded by crt (CA_C2712); inhibited by crotonyl-CoA
   enzyme: (S)-3-hydroxybutanoyl-CoA dehydrogenase [Pseudomonas putida], encoded by ech
14. (S)-3-hydroxybutanoyl-CoA + NAD+ <=> acetoacetyl-CoA + NADH + H+ (EC 1.1.1.35; RXN-11662)
   enzyme: (S)-3-hydroxybutanoyl-CoA dehydrogeanse [Methylibium petroleiphilum PM1], encoded by mdpX (A2SP28)
   enzyme: (S)-3-hydroxybutyryl-CoA dehydrogenase [Metallosphaera sedula], encoded by Msed_0399 (A4YDS4)
   enzyme: hydroxybutyryl-coA dehydrogenase [Clostridium acetobutylicum], encoded by hbd (CA_C2708)
   enzyme: (S)-3-hydroxybutyryl-CoA dehydrogenase [Clostridium beijerinckii], encoded by hbd (Q8RMI3)
15. acetoacetyl-CoA + coenzyme A <=> 2 acetyl-CoA (EC 2.3.1.16, 2.3.1.9; ACETYL-COA-ACETYLTRANSFER-RXN)
   enzyme: acetyl-CoA C-acetyltransferase [Pseudomonas simiae], encoded by PS417_10515 (A0A1N7U0F8)
   enzyme: acetyl-CoA acetyltransferase [Homo sapiens], encoded by ACAT1 (P24752); activated by Na+ (allosteric), K+ (allosteric)
   enzyme: acetyl-CoA C-acetyltransferase [Enterococcus faecalis], encoded by mvaE (Q9FD70); inhibited by coenzyme A (competitive)
   enzyme: acetyl-CoA acetyltransferase [Clostridium kluyveri], encoded by thlA1 (A5N3I5); cofactors: L-selenomethionine
   enzyme: acetyl-CoA C-acetyltransferase, gene not recorded (protein acetyl-CoA C-acetyltransferase monomer)
   enzyme: acetyl-CoA acetyltransferase [Cupriavidus necator], encoded by phbA (H16_A1438)
   enzyme: acetyl-CoA C-acetyltransferase [Cupriavidus necator], encoded by bktB (H16_A1445)
   enzyme: acetoacetyl-CoA β-ketothiolase [Metallosphaera sedula], encoded by Msed_0656 (A4YEH9)
   enzyme: acetoacetyl-CoA thiolase, gene not recorded
   enzyme: acetyl-CoA acetyltransferase [Escherichia coli], encoded by atoB (b2224); inhibited by acetoacetyl-CoA; located in cytosol
   enzyme: acetyl-CoA acetyltransferase [Cereibacter sphaeroides], encoded by phaA (Q3IZW1)
   enzyme: acetyl-CoA acetyltransferase [Homo sapiens], encoded by ACAT2 (Q9BWD1)
   enzyme: acetyl-CoA acetyltransferase [Clostridium acetobutylicum], encoded by thl (CA_C2873); inhibited by iodoacetamide, 5,5'-dithio-bis-2-nitrobenzoate, coenzyme A (competitive), ATP, butanoyl-CoA; located in cytosol
   enzyme: acetyl-CoA C-acetyltransferase [Methylibium petroleiphilum PM1], encoded by Mpe_A3367 (A2SL81)
   enzyme: acetyl-CoA acetyltransferase [Saccharomyces cerevisiae], encoded by ERG10 (YPL028W); located in cytoplasm
   enzyme: acetyl-CoA acetyltransferase [Arabidopsis thaliana], encoded by AACT2, AACT1
   enzyme: acetyl-CoA acetyltransferase [Methanothermococcus thermolithotrophicus], encoded by mvaE (A0A384E138)

Genes (50): IDO1, TDO2, BNA2, acmG, kynA, Afmid, acmF, BNA3, kynB, sibC, BNA4, KMO, Kynu, KYNU, BNA5, nbaC, BNA1, HAAO, nbaD, ACMSD, amnC, cnbD, nbaE, ALDH8A1, nbaF, amnD, P81593, DHTKD1, gcdH, crt1, Msed_0399, crt, ech, mdpX, hbd, PS417_10515, ACAT1, mvaE, thlA1, phbA, bktB, Msed_0656, atoB, phaA, ACAT2, thl, Mpe_A3367, ERG10, AACT2, AACT1

Identifier: TRYPTOPHAN-DEGRADATION-1
Synonyms: the kynurenine pathway
Pathway class: L-tryptophan Degradation
Sub-pathways: NAD biosynthesis from 2-amino-3-carboxymuconate semialdehyde; L-tryptophan degradation to 2-amino-3-carboxymuconate semialdehyde
Expected taxonomic range: Fungi; Metazoa
References: PMID 8706755, 9237672, 12007609, 8666386, 7728653, 9539135, 5145249, 12402501

Summary:
Aerobic L-tryptophan degradation, also known as the L-kynurenine pathway, is the major route of L-tryptophan degradation in mammals. This complex network of biochemical transformations generates a number of neurologically active compounds, including quinolinate and kynurenate, some of which associated with neurological disorders (or a recent review see [PMID 12402501]). The enzymology of the kynurenine pathway in humans and in yeast has been largely elucidated over the last 20 years, and the genes for most of the enzymes have been identified [PMID 8706755, 9237672, 12007609, 8666386, 9539135, 7728653, 5145249].

This pathway spans the cytoplasmic and mitochondrial compartments. The first 8 reactions occur in the cytoplasm, but 2-oxoadipate is transported into the mitochondrial matrix where the rest of the reactions occur.
